WHR1
Organism: Homo sapiens

Complexes listed under this subunit:
1. WHR1 x2 [PDB; PDB:7xrb, PDB:8ycm]